Fatty Acid Elongation in Mitochondria (SMP0000054, PW000022)

Organism: Homo sapiens
Category: Metabolite Pathway / Metabolic

Steps
1. NAD + 3-Hydroxydodecanoyl-CoA <=> 3-Oxododecanoyl-CoA + Hydrogen Ion + NADH; enzyme: Trifunctional enzyme, mitochondrial (HADHA, HADHB); in Mitochondrion
2. NAD + 3-Hydroxydecanoyl-CoA <=> Hydrogen Ion + 3-Oxodecanoyl-CoA + NADH; enzyme: Trifunctional enzyme, mitochondrial (HADHA, HADHB), 3-hydroxyacyl-CoA dehydrogenase type-2 (HSD17B10); in Mitochondrion
3. 3-Hydroxydecanoyl-CoA <=> Water + (2E)-Decenoyl-CoA; enzyme: Enoyl-CoA hydratase, mitochondrial (ECHS1); EC 4.2.1.17; in Mitochondrion
4. NADPH + (2E)-Decenoyl-CoA => Decanoyl-CoA + NADP; enzyme: Trans-2-enoyl-CoA reductase, mitochondrial (MECR); EC 1.3.1.38; in Mitochondrion
5. Decanoyl-CoA + Acetyl-CoA => 3-Oxododecanoyl-CoA + Coenzyme A; enzyme: Acetyl-CoA acyltransferase (ACAA2); EC 2.3.1.16; in Mitochondrion
6. NAD + 3-Hydroxyoctanoyl-CoA <=> Hydrogen Ion + 3-Oxooctanoyl-CoA + NADH; enzyme: Trifunctional enzyme, mitochondrial (HADHA, HADHB), 3-hydroxyacyl-CoA dehydrogenase type-2 (HSD17B10); in Mitochondrion
7. 3-Hydroxyoctanoyl-CoA <=> Water + (2E)-Octenoyl-CoA; enzyme: Enoyl-CoA hydratase, mitochondrial (ECHS1); EC 4.2.1.17; in Mitochondrion
8. NADPH + (2E)-Octenoyl-CoA => Octanoyl-CoA + NADP; enzyme: Trans-2-enoyl-CoA reductase, mitochondrial (MECR); EC 1.3.1.38; in Mitochondrion
9. Octanoyl-CoA + Acetyl-CoA <=> Coenzyme A + 3-Oxodecanoyl-CoA; enzyme: Acetyl-CoA acyltransferase (ACAA2); EC 2.3.1.16; in Mitochondrion
10. 3-Hydroxyhexadecanoyl-CoA <=> Water + (2E)-Hexadecenoyl-CoA; enzyme: Enoyl-CoA hydratase, mitochondrial (ECHS1); EC 4.2.1.17; in Mitochondrion
11. NADPH + (2E)-Hexadecenoyl-CoA => Palmityl-CoA + NADP; enzyme: Trans-2-enoyl-CoA reductase, mitochondrial (MECR); EC 1.3.1.38; in Mitochondrion
12. Water + Palmityl-CoA => Coenzyme A + Palmitic acid; enzyme: Palmitoyl-protein thioesterase 1 (PPT1); EC 3.1.2.22; in Mitochondrion
13. NAD + 3-Hydroxyhexadecanoyl-CoA <=> 3-Oxohexadecanoyl-CoA + Hydrogen Ion + NADH; enzyme: Trifunctional enzyme, mitochondrial (HADHA, HADHB); in Mitochondrion
14. 3-Hydroxytetradecanoyl-CoA <=> Water + (2E)-Tetradecenoyl-CoA; enzyme: Enoyl-CoA hydratase, mitochondrial (ECHS1); EC 4.2.1.17; in Mitochondrion
15. NADPH + (2E)-Tetradecenoyl-CoA => Tetradecanoyl-CoA + NADP; enzyme: Trans-2-enoyl-CoA reductase, mitochondrial (MECR); EC 1.3.1.38; in Mitochondrion
16. Tetradecanoyl-CoA + Acetyl-CoA <=> 3-Oxohexadecanoyl-CoA + Coenzyme A; enzyme: Acetyl-CoA acyltransferase (ACAA2); EC 2.3.1.16; in Mitochondrion
17. NAD + 3-Hydroxytetradecanoyl-CoA <=> 3-Oxotetradecanoyl-CoA + Hydrogen Ion + NADH; enzyme: Trifunctional enzyme, mitochondrial (HADHA, HADHB); in Mitochondrion
18. 3-Hydroxydodecanoyl-CoA <=> (2E)-Dodecenoyl-CoA + Water; enzyme: Enoyl-CoA hydratase, mitochondrial (ECHS1); EC 4.2.1.17; in Mitochondrion
19. (2E)-Dodecenoyl-CoA + NADPH => Lauroyl-CoA + NADP; enzyme: Trans-2-enoyl-CoA reductase, mitochondrial (MECR); EC 1.3.1.38; in Mitochondrion
20. Lauroyl-CoA + Acetyl-CoA => 3-Oxotetradecanoyl-CoA + Coenzyme A; enzyme: Acetyl-CoA acyltransferase (ACAA2); EC 2.3.1.16; in Mitochondrion
21. 3-Hydroxyhexanoyl-CoA <=> Water + (2E)-Hexenoyl-CoA; enzyme: Enoyl-CoA hydratase, mitochondrial (ECHS1); EC 4.2.1.17; in Mitochondrion
22. NADPH + (2E)-Hexenoyl-CoA => Hexanoyl-CoA + NADP; enzyme: Trans-2-enoyl-CoA reductase, mitochondrial (MECR); EC 1.3.1.38; in Mitochondrion
23. Hexanoyl-CoA + Acetyl-CoA <=> Coenzyme A + 3-Oxooctanoyl-CoA; enzyme: Acetyl-CoA acyltransferase (ACAA2); EC 2.3.1.16; in Mitochondrion
24. Acetyl-CoA + Butyryl-CoA => 3-Oxohexanoyl-CoA + Coenzyme A; enzyme: Acetyl-CoA acyltransferase (ACAA2); EC 2.3.1.16; in Mitochondrion
25. NAD + 3-Hydroxyhexanoyl-CoA <=> 3-Oxohexanoyl-CoA + Hydrogen Ion + NADH; enzyme: 3-hydroxyacyl-CoA dehydrogenase type-2 (HSD17B10), Trifunctional enzyme, mitochondrial (HADHA, HADHB); in Mitochondrion

Proteins
Trifunctional enzyme subunit alpha, mitochondrial (HADHA, P40939); Enoyl-CoA hydratase, mitochondrial (ECHS1, P30084); 3-ketoacyl-CoA thiolase, mitochondrial (ACAA2, P42765); 3-hydroxyacyl-CoA dehydrogenase type-2 (HSD17B10, Q99714); Palmitoyl-protein thioesterase 1 (PPT1, P50897); Trans-2-enoyl-CoA reductase, mitochondrial (MECR, Q9BV79); Trifunctional enzyme subunit beta, mitochondrial (HADHB, P55084)

Metabolites
(2E)-Decenoyl-CoA; (2E)-Dodecenoyl-CoA; (2E)-Hexadecenoyl-CoA; (2E)-Hexenoyl-CoA; (2E)-Octenoyl-CoA; (2E)-Tetradecenoyl-CoA; 3-Hydroxydecanoyl-CoA; 3-Hydroxydodecanoyl-CoA; 3-Hydroxyhexadecanoyl-CoA; 3-Hydroxyhexanoyl-CoA; 3-Hydroxyoctanoyl-CoA; 3-Hydroxytetradecanoyl-CoA; 3-Oxodecanoyl-CoA; 3-Oxododecanoyl-CoA; 3-Oxohexadecanoyl-CoA; 3-Oxohexanoyl-CoA; 3-Oxooctanoyl-CoA; 3-Oxotetradecanoyl-CoA; Acetyl-CoA; Butyryl-CoA; Coenzyme A; Decanoyl-CoA; Hexanoyl-CoA; Hydrogen Ion; Lauroyl-CoA; NAD; NADH; NADP; NADPH; Octanoyl-CoA; Palmitic acid; Palmityl-CoA; Tetradecanoyl-CoA; Water

Summary
Cells typically contain large amounts of C18 and C20 fatty acids. Longer chain fatty acids are found in certain specialized tissues (myelin contains high amounts of C22 and C24 components). Even longer chain fatty acids are derived from either dietary sources or from elongation of C16-CoA or C18-CoA formed by the cytoplasmic fatty acid synthetase system. All of the fatty acids needed by the body can be synthesized from palmitate (C16:0) except the essential, polyunsaturated fatty acids such as linoleate and linolenate. To create longer, shorter, oxidized, reduced fatty acids, palmitic acid is subjected to enzymatic reactions by reductases, hydroxylases, elongases and mixed function oxidases. There are 3 major processes that modify palmitic acid: elongation, desaturation and hydroxylation. Elongation of fatty acids may occur at endoplasmic reticulum where fatty acid molecules of length up to C24 may be produced. Mitochondrial elongation may result in fatty acids up to C16 in length. Fatty acid elongation in mitochondria is essentially the reverse of beta-oxidation for fatty acid oxidation. In particular, both pathways make use of acetyl-CoA acyltransferase, 3-hydroxyacyl-CoA dehydrogenase and enoyl-CoA hydratase. The final step of fatty acid elongation uses enoyl-CoA reductase (not part of the beta-oxidation pathway). The elongation takes place in the mitochondrial matrix. In liver and kidney fatty acid elongation operates best in the presence of both NADH and NADPH, whereas in heart and skeletal muscle, only NADH is required. The mitochondrial pathway is important for elongating fatty acids containing 14 or fewer carbon atoms. Short chain fatty acids (SCFA) are fatty acids with aliphatic tails of less than six carbons. Medium chain fatty acids (MCFA) are fatty acids with aliphatic tails of 612 carbons. Long chain fatty acids (LCFA) are fatty acids with aliphatic tails longer than 12 carbons. Very Long chain fatty acids (VLCFA) are fatty acids with aliphatic tails longer than 22 carbons.

References
PMID 9338779, PMID 9671743, PMID 9553139, PMID 8135828, PMID 7918661, PMID 14702039, PMID 9259266, PMID 9073515, PMID 25125611